RHEA:35323: 4-hydroxy-tetrahydrodipicolinate reductase (part 1 of 3)

Enzyme classification: EC 1.17.1.8, 4-hydroxy-tetrahydrodipicolinate reductase
Equation: (S)-2,3,4,5-tetrahydrodipicolinate + NAD(+) + H2O = (2S,4S)-4-hydroxy-2,3,4,5-tetrahydrodipicolinate + NADH + H(+)
Left side:
- (S)-2,3,4,5-tetrahydrodipicolinate [(S)-2,3,4,5-tetrahydrodipicolinate(2−)]: CHEBI:16845; formula C7H7NO4, charge -2; SMILES O=C([O-])C1=N[C@H](C(=O)[O-])CCC1
- NAD(+) [NAD(1−)]: CHEBI:57540; formula C21H26N7O14P2, charge -1; SMILES NC(=O)c1ccc[n+]([C@@H]2O[C@H](COP(=O)([O-])OP(=O)([O-])OC[C@H]3O[C@@H](n4cnc5c(N)ncnc54)[C@H](O)[C@@H]3O)[C@@H](O)[C@H]2O)c1
- H2O [water]: CHEBI:15377; formula H2O, charge 0; SMILES O
Right side:
- (2S,4S)-4-hydroxy-2,3,4,5-tetrahydrodipicolinate [(2S,4S)-4-hydroxy-2,3,4,5-tetrahydrodipicolinate(2−)]: CHEBI:67139; formula C7H7NO5, charge -2; SMILES O=C([O-])C1=N[C@H](C(=O)[O-])C[C@H](O)C1
- NADH [NADH(2−)]: CHEBI:57945; formula C21H27N7O14P2, charge -2; SMILES NC(=O)C1=CN([C@@H]2O[C@H](COP(=O)([O-])OP(=O)([O-])OC[C@H]3O[C@@H](n4cnc5c(N)ncnc54)[C@H](O)[C@@H]3O)[C@@H](O)[C@H]2O)C=CC1
- H(+) [hydron]: CHEBI:15378; formula H, charge 1; SMILES [H+]
Reaction SMILES (left to right): O=C([O-])C1=N[C@H](C(=O)[O-])CCC1.NC(=O)C1=CC=C[N+]([C@@H]2O[C@H](COP(=O)([O-])OP(=O)([O-])OC[C@H]3O[C@@H](N4C=NC5=C4N=CN=C5N)[C@H](O)[C@@H]3O)[C@@H](O)[C@H]2O)=C1.[H]O[H]>>O=C([O-])C1=N[C@H](C(=O)[O-])C[C@H](O)C1.NC(=O)C1=CN([C@@H]2O[C@H](COP(=O)([O-])OP(=O)([O-])OC[C@H]3O[C@@H](N4C=NC5=C4N=CN=C5N)[C@H](O)[C@@H]3O)[C@@H](O)[C@H]2O)C=CC1.[H+]
Status: approved, chemically balanced.
Gene Ontology function: GO:0008839 4-hydroxy-tetrahydrodipicolinate reductase activity
Cross-references: EcoCyc RXN-14014; MetaCyc RXN-14014; KEGG R04198

Enzymes curated in Swiss-Prot (564 proteins, 561 organisms):
- Escherichia coli (strain K12): dapB, 4-hydroxy-tetrahydrodipicolinate reductase (P04036; experimental; PMID:20503968)
- Acaryochloris marina (strain MBIC 11017): dapB, 4-hydroxy-tetrahydrodipicolinate reductase (B0CE31; by sequence model)
- Acidiphilium cryptum (strain JF-5): dapB, 4-hydroxy-tetrahydrodipicolinate reductase (A5FXD9; by sequence model)
- Acinetobacter baumannii (strain AB0057): dapB, 4-hydroxy-tetrahydrodipicolinate reductase (B7I2B0; by sequence model)
- Acinetobacter baumannii (strain AB307-0294): dapB, 4-hydroxy-tetrahydrodipicolinate reductase (B7GV10; by sequence model)
- Acinetobacter baumannii (strain ACICU): dapB, 4-hydroxy-tetrahydrodipicolinate reductase (B2I2G4; by sequence model)
- Acinetobacter baumannii (strain ATCC 17978 / DSM 105126 / CIP 53.77 / LMG 1025 / NCDC KC755 / 5377): dapB, 4-hydroxy-tetrahydrodipicolinate reductase (A3MA87; by sequence model)
- Acinetobacter baumannii (strain AYE): dapB, 4-hydroxy-tetrahydrodipicolinate reductase (B0VA26; by sequence model)
- Acinetobacter baumannii (strain SDF): dapB, 4-hydroxy-tetrahydrodipicolinate reductase (B0VPZ8; by sequence model)
- Acinetobacter baylyi (strain ATCC 33305 / BD413 / ADP1): dapB, 4-hydroxy-tetrahydrodipicolinate reductase (Q6F6R2; by sequence model)
- Actinobacillus pleuropneumoniae serotype 3 (strain JL03): dapB, 4-hydroxy-tetrahydrodipicolinate reductase (B0BNW4; by sequence model)
- Actinobacillus pleuropneumoniae serotype 5b (strain L20): dapB, 4-hydroxy-tetrahydrodipicolinate reductase (A3N048; by sequence model)
- Actinobacillus pleuropneumoniae serotype 7 (strain AP76): dapB, 4-hydroxy-tetrahydrodipicolinate reductase (B3H1A7; by sequence model)
- Actinobacillus succinogenes (strain ATCC 55618 / DSM 22257 / CCUG 43843 / 130Z): dapB, 4-hydroxy-tetrahydrodipicolinate reductase (A6VPE4; by sequence model)
- Aeromonas salmonicida (strain A449): dapB, 4-hydroxy-tetrahydrodipicolinate reductase (A4SLF8; by sequence model)
- Afipia carboxidovorans (strain ATCC 49405 / DSM 1227 / KCTC 32145 / OM5) (Oligotropha carboxidovorans): dapB, 4-hydroxy-tetrahydrodipicolinate reductase (B6JCI8; by sequence model)
- Agrobacterium fabrum (strain C58 / ATCC 33970) (Agrobacterium tumefaciens (strain C58)): dapB, 4-hydroxy-tetrahydrodipicolinate reductase (Q8UIV8; by sequence model)
- Akkermansia muciniphila (strain ATCC BAA-835 / DSM 22959 / JCM 33894 / BCRC 81048 / CCUG 64013 / CIP 107961 / Muc): dapB, 4-hydroxy-tetrahydrodipicolinate reductase (B2UMF1; by sequence model)
- Aliarcobacter butzleri (strain RM4018) (Arcobacter butzleri): dapB, 4-hydroxy-tetrahydrodipicolinate reductase (A8EWI3; by sequence model)
- Aliivibrio fischeri (strain ATCC 700601 / ES114) (Vibrio fischeri): dapB, 4-hydroxy-tetrahydrodipicolinate reductase (Q5E7N0; by sequence model)
- Aliivibrio fischeri (strain MJ11) (Vibrio fischeri): dapB, 4-hydroxy-tetrahydrodipicolinate reductase (B5FA64; by sequence model)
- Aliivibrio salmonicida (strain LFI1238) (Vibrio salmonicida (strain LFI1238)): dapB, 4-hydroxy-tetrahydrodipicolinate reductase (B6ENC8; by sequence model)
- Alkalilimnicola ehrlichii (strain ATCC BAA-1101 / DSM 17681 / MLHE-1): dapB, 4-hydroxy-tetrahydrodipicolinate reductase (Q0A7E5; by sequence model)
- Alkaliphilus metalliredigens (strain QYMF): dapB, 4-hydroxy-tetrahydrodipicolinate reductase (A6TT16; by sequence model)
- Alkaliphilus oremlandii (strain OhILAs) (Clostridium oremlandii (strain OhILAs)): dapB, 4-hydroxy-tetrahydrodipicolinate reductase (A8MF41; by sequence model)
- Anaeromyxobacter dehalogenans (strain 2CP-C): dapB, 4-hydroxy-tetrahydrodipicolinate reductase (Q2IGX0; by sequence model)
- Anaeromyxobacter dehalogenans (strain ATCC BAA-258 / DSM 21875 / 2CP-1): dapB, 4-hydroxy-tetrahydrodipicolinate reductase (B8JAN4; by sequence model)
- Anaeromyxobacter sp. (strain Fw109-5): dapB, 4-hydroxy-tetrahydrodipicolinate reductase (A7H774; by sequence model)
- Anaeromyxobacter sp. (strain K): dapB, 4-hydroxy-tetrahydrodipicolinate reductase (B4UHF2; by sequence model)
- Anaplasma marginale (strain St. Maries): dapB, 4-hydroxy-tetrahydrodipicolinate reductase (Q5PA93; by sequence model)
- Aquifex aeolicus (strain VF5): dapB, 4-hydroxy-tetrahydrodipicolinate reductase (O67061; by sequence model)
- Arabidopsis thaliana (Mouse-ear cress): DAPB1, 4-hydroxy-tetrahydrodipicolinate reductase 1, chloroplastic (O80574); DAPB2, 4-hydroxy-tetrahydrodipicolinate reductase 2, chloroplastic (Q8LB01)
- Archaeoglobus fulgidus (strain ATCC 49558 / DSM 4304 / JCM 9628 / NBRC 100126 / VC-16): dapB, 4-hydroxy-tetrahydrodipicolinate reductase (O29353; by sequence model)
- Aromatoleum aromaticum (strain DSM 19018 / LMG 30748 / EbN1) (Azoarcus sp. (strain EbN1)): dapB, 4-hydroxy-tetrahydrodipicolinate reductase (Q5P1G6; by sequence model)
- Azotobacter vinelandii (strain DJ / ATCC BAA-1303): dapB, 4-hydroxy-tetrahydrodipicolinate reductase (C1DFM1; by sequence model)
- Bacillus anthracis: dapB, 4-hydroxy-tetrahydrodipicolinate reductase (Q81SU0; by sequence model)
- Bacillus anthracis (strain A0248): dapB, 4-hydroxy-tetrahydrodipicolinate reductase (C3P5Q2; by sequence model)
- Bacillus anthracis (strain CDC 684 / NRRL 3495): dapB, 4-hydroxy-tetrahydrodipicolinate reductase (C3L8Q7; by sequence model)
- Bacillus cereus (strain 03BB102): dapB, 4-hydroxy-tetrahydrodipicolinate reductase (C1EN29; by sequence model)
- Bacillus cereus (strain AH187): dapB, 4-hydroxy-tetrahydrodipicolinate reductase (B7HL46; by sequence model)
- Bacillus cereus (strain AH820): dapB, 4-hydroxy-tetrahydrodipicolinate reductase (B7JH17; by sequence model)
- Bacillus cereus (strain ATCC 10987 / NRS 248): dapB, 4-hydroxy-tetrahydrodipicolinate reductase (Q73AW1; by sequence model)
- Bacillus cereus (strain ATCC 14579 / DSM 31 / CCUG 7414 / JCM 2152 / NBRC 15305 / NCIMB 9373 / NCTC 2599 / NRRL B-3711): dapB, 4-hydroxy-tetrahydrodipicolinate reductase (Q81FP4; by sequence model)
- Bacillus cereus (strain B4264): dapB, 4-hydroxy-tetrahydrodipicolinate reductase (B7HHT6; by sequence model)
- Bacillus cereus (strain G9842): dapB, 4-hydroxy-tetrahydrodipicolinate reductase (B7IPB0; by sequence model)
- Bacillus cereus (strain Q1): dapB, 4-hydroxy-tetrahydrodipicolinate reductase (B9IVQ5; by sequence model)
- Bacillus cereus (strain ZK / E33L): dapB, 4-hydroxy-tetrahydrodipicolinate reductase (Q63DK0; by sequence model)
- Bacillus cytotoxicus (strain DSM 22905 / CIP 110041 / 391-98 / NVH 391-98): dapB, 4-hydroxy-tetrahydrodipicolinate reductase (A7GN70; by sequence model)
- Bacillus licheniformis (strain ATCC 14580 / DSM 13 / JCM 2505 / CCUG 7422 / NBRC 12200 / NCIMB 9375 / NCTC 10341 / NRRL NRS-1264 / Gibson 46): dapB, 4-hydroxy-tetrahydrodipicolinate reductase (Q65I50; by sequence model)
- Bacillus mycoides (strain KBAB4) (Bacillus weihenstephanensis): dapB, 4-hydroxy-tetrahydrodipicolinate reductase (A9VME3; by sequence model)
- Bacillus pumilus (strain SAFR-032): dapB, 4-hydroxy-tetrahydrodipicolinate reductase (A8FEI3; by sequence model)
- Bacillus subtilis (strain 168): dapB, 4-hydroxy-tetrahydrodipicolinate reductase (P42976; by sequence model)
- Bacillus thuringiensis (strain Al Hakam): dapB, 4-hydroxy-tetrahydrodipicolinate reductase (A0RBY6; by sequence model)
- Bacillus thuringiensis subsp. konkukian (strain 97-27): dapB, 4-hydroxy-tetrahydrodipicolinate reductase (Q6HL23; by sequence model)
- Bacillus velezensis (strain DSM 23117 / BGSC 10A6 / LMG 26770 / FZB42) (Bacillus amyloliquefaciens subsp. plantarum): dapB, 4-hydroxy-tetrahydrodipicolinate reductase (A7Z600; by sequence model)
- Bartonella bacilliformis (strain ATCC 35685 / KC583 / Herrer 020/F12,63): dapB, 4-hydroxy-tetrahydrodipicolinate reductase (A1UTM3; by sequence model)
- Bartonella henselae (strain ATCC 49882 / DSM 28221 / CCUG 30454 / Houston 1) (Rochalimaea henselae): dapB, 4-hydroxy-tetrahydrodipicolinate reductase (Q6G2G3; by sequence model)
- Bartonella quintana (strain Toulouse) (Rochalimaea quintana): dapB, 4-hydroxy-tetrahydrodipicolinate reductase (Q6FZ13; by sequence model)
- Bartonella tribocorum (strain DSM 28219 / CCUG 45778 / CIP 105476 / IBS 506): dapB, 4-hydroxy-tetrahydrodipicolinate reductase (A9IXE5; by sequence model)
- Bdellovibrio bacteriovorus (strain ATCC 15356 / DSM 50701 / NCIMB 9529 / HD100): dapB, 4-hydroxy-tetrahydrodipicolinate reductase (Q6MRM8; by sequence model)
- Beijerinckia indica subsp. indica (strain ATCC 9039 / DSM 1715 / NCIMB 8712): dapB, 4-hydroxy-tetrahydrodipicolinate reductase (B2IBR8; by sequence model)
- Beutenbergia cavernae (strain ATCC BAA-8 / DSM 12333 / CCUG 43141 / JCM 11478 / NBRC 16432 / NCIMB 13614 / HKI 0122): dapB, 4-hydroxy-tetrahydrodipicolinate reductase (C5BWQ6; by sequence model)
- Bifidobacterium animalis subsp. lactis (strain AD011): dapB, 4-hydroxy-tetrahydrodipicolinate reductase (B8DWI3; by sequence model)
- Bifidobacterium longum (strain NCC 2705): dapB, 4-hydroxy-tetrahydrodipicolinate reductase (Q8G526; by sequence model)
- Bifidobacterium longum subsp. infantis (strain ATCC 15697 / DSM 20088 / JCM 1222 / NCTC 11817 / S12): dapB, 4-hydroxy-tetrahydrodipicolinate reductase (B7GUF6; by sequence model)
- Blochmanniella floridana: dapB, 4-hydroxy-tetrahydrodipicolinate reductase (Q7VQK8; by sequence model)
- Blochmanniella pennsylvanica (strain BPEN): dapB, 4-hydroxy-tetrahydrodipicolinate reductase (Q493S0; by sequence model)
- Bordetella bronchiseptica (strain ATCC BAA-588 / NCTC 13252 / RB50) (Alcaligenes bronchisepticus): dapB, 4-hydroxy-tetrahydrodipicolinate reductase (Q7WGH5; by sequence model)
- Bordetella parapertussis (strain 12822 / ATCC BAA-587 / NCTC 13253): dapB, 4-hydroxy-tetrahydrodipicolinate reductase (Q7W510; by sequence model)
- Bordetella pertussis (strain Tohama I / ATCC BAA-589 / NCTC 13251): dapB, 4-hydroxy-tetrahydrodipicolinate reductase (Q9X6Y9; by sequence model)
- Brachyspira hyodysenteriae (strain ATCC 49526 / WA1): dapB, 4-hydroxy-tetrahydrodipicolinate reductase (C0R175; by sequence model)
- Bradyrhizobium diazoefficiens (strain JCM 10833 / BCRC 13528 / IAM 13628 / NBRC 14792 / USDA 110): dapB, 4-hydroxy-tetrahydrodipicolinate reductase (Q89WK2; by sequence model)
- Bradyrhizobium sp. (strain BTAi1 / ATCC BAA-1182): dapB, 4-hydroxy-tetrahydrodipicolinate reductase (A5E8K0; by sequence model)
- Bradyrhizobium sp. (strain ORS 278): dapB, 4-hydroxy-tetrahydrodipicolinate reductase (A4YJP9; by sequence model)
- Brucella abortus (strain 2308): dapB, 4-hydroxy-tetrahydrodipicolinate reductase (Q2YJN7; by sequence model)
- Brucella abortus biovar 1 (strain 9-941): dapB, 4-hydroxy-tetrahydrodipicolinate reductase (Q576R4; by sequence model)
- Brucella melitensis biotype 1 (strain ATCC 23456 / CCUG 17765 / NCTC 10094 / 16M): dapB, 4-hydroxy-tetrahydrodipicolinate reductase (Q8YDC8; by sequence model)
- Brucella suis biovar 1 (strain 1330): dapB, 4-hydroxy-tetrahydrodipicolinate reductase (Q8FV07; by sequence model)
- Buchnera aphidicola subsp. Acyrthosiphon pisum (strain 5A): dapB, 4-hydroxy-tetrahydrodipicolinate reductase (B8D8U7; by sequence model)
- Buchnera aphidicola subsp. Acyrthosiphon pisum (strain APS) (Acyrthosiphon pisum symbiotic bacterium): dapB, 4-hydroxy-tetrahydrodipicolinate reductase (P57246; by sequence model)
- Buchnera aphidicola subsp. Acyrthosiphon pisum (strain Tuc7): dapB, 4-hydroxy-tetrahydrodipicolinate reductase (B8D751; by sequence model)
- Buchnera aphidicola subsp. Baizongia pistaciae (strain Bp): dapB, 4-hydroxy-tetrahydrodipicolinate reductase (P59474; by sequence model)
- Buchnera aphidicola subsp. Cinara cedri (strain Cc): dapB, 4-hydroxy-tetrahydrodipicolinate reductase (Q057Y0; by sequence model)
- Buchnera aphidicola subsp. Schizaphis graminum (strain Sg): dapB, 4-hydroxy-tetrahydrodipicolinate reductase (Q8K9Z5; by sequence model)
- Burkholderia ambifaria (strain ATCC BAA-244 / DSM 16087 / CCUG 44356 / LMG 19182 / AMMD) (Burkholderia cepacia (strain AMMD)): dapB, 4-hydroxy-tetrahydrodipicolinate reductase (Q0BIB8; by sequence model)
- Burkholderia ambifaria (strain MC40-6): dapB, 4-hydroxy-tetrahydrodipicolinate reductase (B1YT08; by sequence model)
- Burkholderia cenocepacia (strain ATCC BAA-245 / DSM 16553 / LMG 16656 / NCTC 13227 / J2315 / CF5610) (Burkholderia cepacia (strain J2315)): dapB, 4-hydroxy-tetrahydrodipicolinate reductase (B4EEW4; by sequence model)
- Burkholderia cenocepacia (strain HI2424): dapB, 4-hydroxy-tetrahydrodipicolinate reductase (A0K4H7; by sequence model)
- Burkholderia lata (strain ATCC 17760 / DSM 23089 / LMG 22485 / NCIMB 9086 / R18194 / 383): dapB, 4-hydroxy-tetrahydrodipicolinate reductase (Q39JM8; by sequence model)
- Burkholderia mallei (strain ATCC 23344): dapB, 4-hydroxy-tetrahydrodipicolinate reductase (Q62H17; by sequence model)
- Burkholderia mallei (strain NCTC 10229): dapB, 4-hydroxy-tetrahydrodipicolinate reductase (A2S5J7; by sequence model)
- Burkholderia mallei (strain NCTC 10247): dapB, 4-hydroxy-tetrahydrodipicolinate reductase (A3MPI2; by sequence model)
- Burkholderia mallei (strain SAVP1): dapB, 4-hydroxy-tetrahydrodipicolinate reductase (A1V0H0; by sequence model)
- Burkholderia multivorans (strain ATCC 17616 / 249): dapB, 4-hydroxy-tetrahydrodipicolinate reductase (A9AHB2; by sequence model)
- Burkholderia orbicola (strain AU 1054): dapB, 4-hydroxy-tetrahydrodipicolinate reductase (Q1BZ73; by sequence model)
- Burkholderia orbicola (strain MC0-3): dapB, 4-hydroxy-tetrahydrodipicolinate reductase (B1JVG6; by sequence model)
- Burkholderia pseudomallei (strain 1106a): dapB, 4-hydroxy-tetrahydrodipicolinate reductase (A3NZB9; by sequence model)
- Burkholderia pseudomallei (strain 1710b): dapB, 4-hydroxy-tetrahydrodipicolinate reductase (Q3JNM7; by sequence model)
- Burkholderia pseudomallei (strain 668): dapB, 4-hydroxy-tetrahydrodipicolinate reductase (A3NDK8; by sequence model)
- Burkholderia pseudomallei (strain K96243): dapB, 4-hydroxy-tetrahydrodipicolinate reductase (Q63QT3; by sequence model)
- Burkholderia thailandensis (strain ATCC 700388 / DSM 13276 / CCUG 48851 / CIP 106301 / E264): dapB, 4-hydroxy-tetrahydrodipicolinate reductase (Q2SZ94; by sequence model)
- Burkholderia vietnamiensis (strain G4 / LMG 22486) (Burkholderia cepacia (strain R1808)): dapB, 4-hydroxy-tetrahydrodipicolinate reductase (A4JBH8; by sequence model)
- Caldanaerobacter subterraneus subsp. tengcongensis (strain DSM 15242 / JCM 11007 / NBRC 100824 / MB4) (Thermoanaerobacter tengcongensis): dapB, 4-hydroxy-tetrahydrodipicolinate reductase (Q8RBI6; by sequence model)
- Campylobacter concisus (strain 13826): dapB, 4-hydroxy-tetrahydrodipicolinate reductase (A7ZB70; by sequence model)
- Campylobacter curvus (strain 525.92): dapB, 4-hydroxy-tetrahydrodipicolinate reductase (A7GWC2; by sequence model)
- Campylobacter fetus subsp. fetus (strain 82-40): dapB, 4-hydroxy-tetrahydrodipicolinate reductase (A0RMR7; by sequence model)
- Campylobacter hominis (strain ATCC BAA-381 / DSM 21671 / CCUG 45161 / LMG 19568 / NCTC 13146 / CH001A): dapB, 4-hydroxy-tetrahydrodipicolinate reductase (A7I316; by sequence model)
- Campylobacter jejuni (strain RM1221): dapB, 4-hydroxy-tetrahydrodipicolinate reductase (Q5HWX1; by sequence model)
- Campylobacter jejuni subsp. doylei (strain ATCC BAA-1458 / RM4099 / 269.97): dapB, 4-hydroxy-tetrahydrodipicolinate reductase (A7H1R4; by sequence model)
- Campylobacter jejuni subsp. jejuni serotype O:2 (strain ATCC 700819 / NCTC 11168): dapB, 4-hydroxy-tetrahydrodipicolinate reductase (Q9PIT2; by sequence model)
- Campylobacter jejuni subsp. jejuni serotype O:23/36 (strain 81-176): dapB, 4-hydroxy-tetrahydrodipicolinate reductase (A1VXS5; by sequence model)
- Campylobacter jejuni subsp. jejuni serotype O:6 (strain 81116 / NCTC 11828): dapB, 4-hydroxy-tetrahydrodipicolinate reductase (A8FJZ8; by sequence model)
- Campylobacter lari (strain RM2100 / D67 / ATCC BAA-1060): dapB, 4-hydroxy-tetrahydrodipicolinate reductase (B9KDT6; by sequence model)
- Carboxydothermus hydrogenoformans (strain ATCC BAA-161 / DSM 6008 / Z-2901): dapB, 4-hydroxy-tetrahydrodipicolinate reductase (Q3ACY8; by sequence model)
- Caulobacter vibrioides (strain ATCC 19089 / CIP 103742 / CB 15) (Caulobacter crescentus): dapB, 4-hydroxy-tetrahydrodipicolinate reductase (Q9A2L1; by sequence model)
- Cereibacter sphaeroides (strain ATCC 17023 / DSM 158 / JCM 6121 / CCUG 31486 / LMG 2827 / NBRC 12203 / NCIMB 8253 / ATH 2.4.1.) (Rhodobacter sphaeroides): dapB, 4-hydroxy-tetrahydrodipicolinate reductase (Q3IYU4; by sequence model)
- Cereibacter sphaeroides (strain ATCC 17025 / ATH 2.4.3) (Rhodobacter sphaeroides): dapB, 4-hydroxy-tetrahydrodipicolinate reductase (A4WWP7; by sequence model)
- Cereibacter sphaeroides (strain ATCC 17029 / ATH 2.4.9) (Rhodobacter sphaeroides): dapB, 4-hydroxy-tetrahydrodipicolinate reductase (A3PNF3; by sequence model)
- Cereibacter sphaeroides (strain KD131 / KCTC 12085) (Rhodobacter sphaeroides): dapB, 4-hydroxy-tetrahydrodipicolinate reductase (B9KP40; by sequence model)
- Chelativorans sp. (strain BNC1): dapB, 4-hydroxy-tetrahydrodipicolinate reductase (Q11CB4; by sequence model)
- Chlamydia abortus (strain DSM 27085 / S26/3) (Chlamydophila abortus): dapB, 4-hydroxy-tetrahydrodipicolinate reductase (Q5L5G4; by sequence model)
- Chlamydia caviae (strain ATCC VR-813 / DSM 19441 / 03DC25 / GPIC) (Chlamydophila caviae): dapB, 4-hydroxy-tetrahydrodipicolinate reductase (Q822G7; by sequence model)
- Chlamydia felis (strain Fe/C-56) (Chlamydophila felis): dapB, 4-hydroxy-tetrahydrodipicolinate reductase (Q255G3; by sequence model)
- Chlamydia muridarum (strain MoPn / Nigg): dapB, 4-hydroxy-tetrahydrodipicolinate reductase (Q9PK30; by sequence model)
- Chlamydia pneumoniae (Chlamydophila pneumoniae): dapB, 4-hydroxy-tetrahydrodipicolinate reductase (Q9Z6L2; by sequence model)
- Chlamydia trachomatis serovar A (strain ATCC VR-571B / DSM 19440 / HAR-13): dapB, 4-hydroxy-tetrahydrodipicolinate reductase (Q3KLZ2; by sequence model)
- Chlamydia trachomatis serovar D (strain ATCC VR-885 / DSM 19411 / UW-3/Cx): dapB, 4-hydroxy-tetrahydrodipicolinate reductase (O84369; by sequence model)
- Chlorobaculum parvum (strain DSM 263 / NCIMB 8327) (Chlorobium vibrioforme subsp. thiosulfatophilum): dapB, 4-hydroxy-tetrahydrodipicolinate reductase (B3QKY9; by sequence model)
- Chlorobaculum tepidum (strain ATCC 49652 / DSM 12025 / NBRC 103806 / TLS) (Chlorobium tepidum): dapB, 4-hydroxy-tetrahydrodipicolinate reductase (Q8KBD8; by sequence model)
- Chlorobium chlorochromatii (strain CaD3): dapB, 4-hydroxy-tetrahydrodipicolinate reductase (Q3APL9; by sequence model)
- Chlorobium limicola (strain DSM 245 / NBRC 103803 / 6330): dapB, 4-hydroxy-tetrahydrodipicolinate reductase (B3EG74; by sequence model)
- Chlorobium luteolum (strain DSM 273 / BCRC 81028 / 2530) (Pelodictyon luteolum): dapB, 4-hydroxy-tetrahydrodipicolinate reductase (Q3B619; by sequence model)
- Chlorobium phaeobacteroides (strain BS1): dapB, 4-hydroxy-tetrahydrodipicolinate reductase (B3EN04; by sequence model)
- Chlorobium phaeobacteroides (strain DSM 266 / SMG 266 / 2430): dapB, 4-hydroxy-tetrahydrodipicolinate reductase (A1BI80; by sequence model)
- Chlorobium phaeovibrioides (strain DSM 265 / 1930) (Prosthecochloris vibrioformis (strain DSM 265)): dapB, 4-hydroxy-tetrahydrodipicolinate reductase (A4SD53; by sequence model)
- Chloroherpeton thalassium (strain ATCC 35110 / GB-78): dapB, 4-hydroxy-tetrahydrodipicolinate reductase (B3QYM8; by sequence model)
- Christiangramia forsetii (strain DSM 17595 / CGMCC 1.15422 / KT0803) (Gramella forsetii): dapB, 4-hydroxy-tetrahydrodipicolinate reductase (A0LZI4; by sequence model)
- Chromobacterium violaceum (strain ATCC 12472 / DSM 30191 / JCM 1249 / CCUG 213 / NBRC 12614 / NCIMB 9131 / NCTC 9757 / MK): dapB, 4-hydroxy-tetrahydrodipicolinate reductase (Q7NX34; by sequence model)
- Chromohalobacter israelensis (strain ATCC BAA-138 / DSM 3043 / CIP 106854 / NCIMB 13768 / 1H11) (Chromohalobacter salexigens): dapB, 4-hydroxy-tetrahydrodipicolinate reductase (Q1QSX7; by sequence model)
- Citrifermentans bemidjiense (strain ATCC BAA-1014 / DSM 16622 / JCM 12645 / Bem) (Geobacter bemidjiensis): dapB, 4-hydroxy-tetrahydrodipicolinate reductase (B5EGX3; by sequence model)
- Citrobacter koseri (strain ATCC BAA-895 / CDC 4225-83 / SGSC4696): dapB, 4-hydroxy-tetrahydrodipicolinate reductase (A8ALS4; by sequence model)
- Clavibacter michiganensis subsp. michiganensis (strain NCPPB 382): dapB, 4-hydroxy-tetrahydrodipicolinate reductase (A5CSN2; by sequence model)
- Clavibacter sepedonicus (Clavibacter michiganensis subsp. sepedonicus): dapB, 4-hydroxy-tetrahydrodipicolinate reductase (B0RGX5; by sequence model)
- Clostridium acetobutylicum (strain ATCC 824 / DSM 792 / JCM 1419 / IAM 19013 / LMG 5710 / NBRC 13948 / NRRL B-527 / VKM B-1787 / 2291 / W): dapB, 4-hydroxy-tetrahydrodipicolinate reductase (Q97GI8; by sequence model)
- Clostridium botulinum (strain Alaska E43 / Type E3): dapB, 4-hydroxy-tetrahydrodipicolinate reductase (B2V5A9; by sequence model)
- Clostridium botulinum (strain Eklund 17B / Type B): dapB, 4-hydroxy-tetrahydrodipicolinate reductase (B2TS69; by sequence model)
- Clostridium novyi (strain NT): dapB, 4-hydroxy-tetrahydrodipicolinate reductase (A0PZM2; by sequence model)
- Clostridium perfringens (strain 13 / Type A): dapB, 4-hydroxy-tetrahydrodipicolinate reductase (Q8XJ55; by sequence model)
- Clostridium perfringens (strain ATCC 13124 / DSM 756 / JCM 1290 / NCIMB 6125 / NCTC 8237 / Type A): dapB, 4-hydroxy-tetrahydrodipicolinate reductase (Q0TP54; by sequence model)
- Clostridium perfringens (strain SM101 / Type A): dapB, 4-hydroxy-tetrahydrodipicolinate reductase (Q0SRS4; by sequence model)
- Clostridium tetani (strain Massachusetts / E88): dapB, 4-hydroxy-tetrahydrodipicolinate reductase (Q891S2; by sequence model)
- Colwellia psychrerythraea (strain 34H / ATCC BAA-681) (Vibrio psychroerythus): dapB, 4-hydroxy-tetrahydrodipicolinate reductase (Q47YI6; by sequence model)
- Corynebacterium aurimucosum (strain ATCC 700975 / DSM 44827 / CIP 107346 / CN-1) (Corynebacterium nigricans): dapB, 4-hydroxy-tetrahydrodipicolinate reductase (C3PH06; by sequence model)
- Corynebacterium diphtheriae (strain ATCC 700971 / NCTC 13129 / Biotype gravis): dapB, 4-hydroxy-tetrahydrodipicolinate reductase (Q6NGP2; by sequence model)
- Corynebacterium efficiens (strain DSM 44549 / YS-314 / AJ 12310 / JCM 11189 / NBRC 100395): dapB, 4-hydroxy-tetrahydrodipicolinate reductase (Q8RQN0; by sequence model)
- Corynebacterium glutamicum (strain ATCC 13032 / DSM 20300 / JCM 1318 / BCRC 11384 / CCUG 27702 / LMG 3730 / NBRC 12168 / NCIMB 10025 / NRRL B-2784 / 534): dapB, 4-hydroxy-tetrahydrodipicolinate reductase (P40110; by sequence model)
- Corynebacterium glutamicum (strain R): dapB, 4-hydroxy-tetrahydrodipicolinate reductase (A4QEY0; by sequence model)
- Corynebacterium jeikeium (strain K411): dapB, 4-hydroxy-tetrahydrodipicolinate reductase (Q4JV62; by sequence model)
- Corynebacterium urealyticum (strain ATCC 43042 / DSM 7109): dapB, 4-hydroxy-tetrahydrodipicolinate reductase (B1VDC2; by sequence model)
- Coxiella burnetii (strain CbuG_Q212) (Coxiella burnetii (strain Q212)): dapB, 4-hydroxy-tetrahydrodipicolinate reductase (B6J2F3; by sequence model)
- Coxiella burnetii (strain CbuK_Q154) (Coxiella burnetii (strain Q154)): dapB, 4-hydroxy-tetrahydrodipicolinate reductase (B6J4U6; by sequence model)
- Coxiella burnetii (strain Dugway 5J108-111): dapB, 4-hydroxy-tetrahydrodipicolinate reductase (A9KC25; by sequence model)
- Coxiella burnetii (strain RSA 331 / Henzerling II): dapB, 4-hydroxy-tetrahydrodipicolinate reductase (A9NA71; by sequence model)
- Coxiella burnetii (strain RSA 493 / Nine Mile phase I): dapB, 4-hydroxy-tetrahydrodipicolinate reductase (P24703; by sequence model)
- Cronobacter sakazakii (strain ATCC BAA-894) (Enterobacter sakazakii): dapB, 4-hydroxy-tetrahydrodipicolinate reductase (A7MI96; by sequence model)
- Cupriavidus metallidurans (strain ATCC 43123 / DSM 2839 / NBRC 102507 / CH34) (Ralstonia metallidurans): dapB, 4-hydroxy-tetrahydrodipicolinate reductase (Q1LJ29; by sequence model)
- Cupriavidus necator (strain ATCC 17699 / DSM 428 / KCTC 22496 / NCIMB 10442 / H16 / Stanier 337) (Ralstonia eutropha): dapB, 4-hydroxy-tetrahydrodipicolinate reductase (Q0K705; by sequence model)
- Cupriavidus pinatubonensis (strain JMP 134 / LMG 1197) (Cupriavidus necator (strain JMP 134)): dapB, 4-hydroxy-tetrahydrodipicolinate reductase (Q46XD7; by sequence model)
- Cupriavidus taiwanensis (strain DSM 17343 / BCRC 17206 / CCUG 44338 / CIP 107171 / LMG 19424 / R1) (Ralstonia taiwanensis (strain LMG 19424)): dapB, 4-hydroxy-tetrahydrodipicolinate reductase (B3R6R4; by sequence model)
- Cutibacterium acnes (strain DSM 16379 / KPA171202) (Propionibacterium acnes): dapB, 4-hydroxy-tetrahydrodipicolinate reductase (Q6A7P7; by sequence model)
- Cyanothece sp. (strain PCC 7425 / ATCC 29141): dapB, 4-hydroxy-tetrahydrodipicolinate reductase (B8HRK9; by sequence model)
- Dechloromonas aromatica (strain RCB): dapB, 4-hydroxy-tetrahydrodipicolinate reductase (Q47HI9; by sequence model)
- Dehalococcoides mccartyi (strain ATCC BAA-2100 / JCM 16839 / KCTC 5957 / BAV1): dapB, 4-hydroxy-tetrahydrodipicolinate reductase (A5FQT3; by sequence model)
- Dehalococcoides mccartyi (strain ATCC BAA-2266 / KCTC 15142 / 195) (Dehalococcoides ethenogenes (strain 195)): dapB, 4-hydroxy-tetrahydrodipicolinate reductase (Q3Z7V5; by sequence model)
- Dehalococcoides mccartyi (strain CBDB1): dapB, 4-hydroxy-tetrahydrodipicolinate reductase (Q3ZXV5; by sequence model)
- Desulfitobacterium hafniense (strain DSM 10664 / DCB-2): dapB, 4-hydroxy-tetrahydrodipicolinate reductase (B8FQZ3; by sequence model)
- Desulfitobacterium hafniense (strain Y51): dapB, 4-hydroxy-tetrahydrodipicolinate reductase (Q24UK0; by sequence model)
- Desulfotalea psychrophila (strain LSv54 / DSM 12343): dapB, 4-hydroxy-tetrahydrodipicolinate reductase (Q6AR64; by sequence model)
- Desulfovibrio desulfuricans (strain ATCC 27774 / DSM 6949 / MB): dapB, 4-hydroxy-tetrahydrodipicolinate reductase (B8J0P9; by sequence model)
- Dictyoglomus thermophilum (strain ATCC 35947 / DSM 3960 / H-6-12): dapB, 4-hydroxy-tetrahydrodipicolinate reductase (B5YEB2; by sequence model)
- Dictyoglomus turgidum (strain DSM 6724 / Z-1310): dapB, 4-hydroxy-tetrahydrodipicolinate reductase (B8E2S7; by sequence model)
